Possible Homo sapiens genes, matched automatically to the figure's text: JAK2, JAK3, CSF3R, STAT6, JAK1, TYK2, STAT1, STAT2, STAT5A, STAT5B, STAT4, STAT3

Caption: CSF3R mutations activate kinase signaling to promote the expansion of neutrophils. CSF3R has an N-terminal extracellular domain comprising an Ig-like domain (dark green) and fibronectin type-III repeats (light green). The T618I and T615A (not shown) mutations in the extracellular domain and the T640N mutation in the transmembrane domain (purple) cause ligand-independent receptor activation. Truncation mutations in the cytoplasmic domain (gray) cause increased cell-surface expression of the receptor. CNL-associated mutations in CSF3R cause activation of downstream kinase signaling pathways, such as the JAK/STAT pathway, ultimately driving neutrophil production. P, phosphorylation.
Paper: Genomics of chronic neutrophilic leukemia. Julia E. Maxson, et al. Blood. 2017 Feb 9;129(6):715-722. PMC5301820, Figure 1
Pathway figure: CSF3R mutations activate kinase signaling to promote the expansion of neutrophils
